Text mining of the figure suggests these Homo sapiens genes: DAAM1, RHOA, ROCK2, WNT11, INVS
Text mining of the figure suggests these Mus musculus genes: Daam1, Rhoa, Rock2, Wnt11, Invs

Caption: Planar cell polarity and Wnt/Ca2+pathway.Figure adapted from KEGG database
Paper: Wnt/β-catenin signal transduction pathway in prostate cancer and associated drug resistance. Chunyang Wang, et al. Discov Oncol. 2021 Dec;12:40. PMC8777554, F1
Pathway figure: Wnt/Beta-catenin signal transduction pathway in prostate cancer and associated drug resistance
